Laminaria japonica Extract, an Inhibitor of Clavibater michiganense Subsp. Sepedonicum
Laminaria japonica Extract, an Inhibitor of Clavibater michiganense Subsp. Sepedonicum . Jin Cai, et al. PLoS One. 2014;9(4):e94329. PMC3979835, F14

Arrowheads represent activating events. LDH, lactate dehydrogenase; MDH, malate dehydrogenase; SDH, succinate dehydrogenase; EMP, glycolytic pathway; TCA, tricarboxylic acid cycle; ROS, reactive oxygen species; Fr.3, Fractionation three.
